Ghitm (MGI:MGI:1913342)
Organism: Mus musculus
Type: Gene Ontology causal activity model

Other statements:
- Ghitm (located in mitochondrion) [PMID 18614015]